anti-adapter protein IraM
KEGG ortholog K21638
Symbol: iraM

[Functional classification]
KEGG Orthology (KO) > Not Included in Pathway or Brite > Unclassified: signaling and cellular processes > Signaling proteins

[Genes in model organisms]
Escherichia coli K-12 MG1655: iraM

[Cross-references]
GO: 0043856

[References]
Bougdour A et al. Multiple pathways for regulation of sigmaS (RpoS) stability in Escherichia coli via the action of multiple anti-adaptors. Mol Microbiol 68:298-313 (2008) PMID:18383615
